Curated chemical-gene interactions, Comparative Toxicogenomics Database
Organism: Coturnix japonica

The compound results in increased expression of mRNA:
- CYP1A1, CYP1A5 (PMID 22164255)

The compound results in increased activity of protein:
- AHR (PMID 22923492)

Compound: 3,4,5,3',4'-pentachlorobiphenyl (MeSH C023035)
